Ketone (cpd11733) in ModelSEED biochemistry

formula COR2, charge 0, mass 30.0; SMILES *C(*)=O

Synonyms: R-CO-R'; a carbonyl; dialkyl ketones

KEGG C01450; MetaCyc Carbonyls; ChEBI 18044

Formed in:
- NAD + Secondary alcohol <=> NADH + H+ + Ketone (rxn05872, EC 1.1.1.1)
- O2 + Secondary alcohol <=> H2O2 + Ketone (rxn06147, EC 1.1.3.18)
- Cyanohydrin <=> HCN + Ketone (rxn06250, EC 4.1.2.10, 4.1.2.11)
- NAD + Alcohol <=> NADH + H+ + Ketone (rxn07237, EC 1.1.1.1)
- Secondary alcohol <=> 2 H+ + Ketone (rxn16310)
- NADP + Secondary alcohol <=> NADPH + H+ + Ketone (rxn39407)
- H2O + O2 + Nitroalkane <=> H2O2 + Nitrite + Ketone (rxn40202)
- Coenzyme F420 + Secondary alcohol <=> Reduced coenzyme F420 + Ketone (rxn40332, EC 1.1.98.5)
- Pyruvate + H+ + 2,2-dialkylglycine <=> CO2 + L-Alanine + Ketone (rxn49030)
Consumed in:
- Ketone <=> Diketone (rxn16311)